L-proline biosynthesis in Bacillus spizizenii (strain ATCC 23059 / NRRL B-14472 / W23) (Bacillus subtilis subsp. spizizenii)

Class: Amino-acid biosynthesis

Sub-pathway: L-proline from L-glutamate 5-semialdehyde
Step 1 of 1: Pyrroline-5-carboxylate reductase 1, gene proH (BSUW23_09835), UniProt E0TY11, EC 1.5.1.2
  L-proline + NADP(+) = (S)-1-pyrroline-5-carboxylate + NADPH + 2 H(+) [RHEA:14109]
  L-proline + NAD(+) = (S)-1-pyrroline-5-carboxylate + NADH + 2 H(+) [RHEA:14105]
  Location: Cytoplasm
  Function: Catalyzes the reduction of 1-pyrroline-5-carboxylate (PCA) to L-proline.
  Evidence for the pathway: by sequence model
